A novel computational model of the human ventricular action potential and Ca transient (CellML model, repository agarny/COR)

Publication: PMID 19835882

This CellML model is part of a CellML 1.1 model, this segment contains all the model equations describing cellular species. It is imported by smaller CellML models which describe different voltage protocols, and does not run as a standalone model. The units are consistent throughout.
ABSTRACT: We have developed a detailed mathematical model for Ca handling and ionic currents in the human ventricular myocyte. Our aims were to: (1) simulate basic excitation-contraction coupling phenomena; (2) use realistic repolarizing K current densities; (3) reach steady-state. The model relies on the framework of the rabbit myocyte model previously developed by our group, with subsarcolemmal and junctional compartments where ion channels sense higher [Ca] vs. bulk cytosol. Ion channels and transporters have been modeled on the basis of the most recent experimental data from human ventricular myocytes. Rapidly and slowly inactivating components of I(to) have been formulated to differentiate between endocardial and epicardial myocytes. Transmural gradients of Ca handling proteins and Na pump were also simulated. The model has been validated against a wide set of experimental data including action potential duration (APD) adaptation and restitution, frequency-dependent increase in Ca transient peak and [Na](i). Interestingly, Na accumulation at fast heart rate is a major determinant of APD shortening, via outward shifts in Na pump and Na-Ca exchange currents. We investigated the effects of blocking K currents on APD and repolarization reserve: I(Ks) block does not affect the former and slightly reduces the latter; I(K1) blockade modestly increases APD and more strongly reduces repolarization reserve; I(Kr) blockers significantly prolong APD, an effect exacerbated as pacing frequency is decreased, in good agreement with experimental results in human myocytes. We conclude that this model provides a useful framework to explore excitation-contraction coupling mechanisms and repolarization abnormalities at the single myocyte level.
The original paper reference is cited below:
A novel computational model of the human ventricular action potential and Ca transient, Eleonora Grandi, Francesco S. Pasqualini, Donald M. Bers, 2010, Journal of Molecular and Cellular Cardiology, volume 48, 112-121. PubMed ID: 19835882

Component parameters
  epi = 1
  R = 8314
  Frdy = 96485
  Temp = 310
  FoRT = Frdy / (R * Temp)
  Cmem = 1.381e-10
  Qpow = (Temp - 310) / 10
  cellLength = 100
  cellRadius = 10.25
  junctionLength = 0.16
  junctionRadius = 0.015
  distSLcyto = 0.45
  distJuncSL = 0.5
  DcaJuncSL = 1.64e-06
  DcaSLcyto = 1.22e-06
  DnaJuncSL = 1.09e-05
  DnaSLcyto = 1.79e-05
  Vcell = pi * cellRadius^2 * cellLength * 1e-15
  Vmyo = 0.65 * Vcell
  Vsr = 0.035 * Vcell
  Vsl = 0.02 * Vcell
  Vjunc = 0.0539 * 0.01 * Vcell
  SAjunc = 20150 * pi * 2 * junctionLength * junctionRadius
  SAsl = pi * 2 * cellRadius * cellLength
  J_ca_juncsl = 8.2413e-13
  J_ca_slmyo = 3.2743e-12
  J_na_juncsl = 1.8313e-14
  J_na_slmyo = 1.6386e-12
  Fjunc = 0.11
  Fsl = 1 - Fjunc
  Fjunc_CaL = 0.9
  Fsl_CaL = 1 - Fjunc_CaL
  Cli = 15
  Clo = 150
  Ko = 5.4
  Nao = 140
  Cao = 1.8
  Mgi = 1
  ena_junc = 1 / FoRT * ln(Nao / Na_j)
  ena_sl = 1 / FoRT * ln(Nao / Na_sl)
  ek = 1 / FoRT * ln(Ko / K_i)
  eca_junc = 1 / FoRT / 2 * ln(Cao / Ca_j)
  eca_sl = 1 / FoRT / 2 * ln(Cao / Ca_sl)
  ecl = 1 / FoRT * ln(Cli / Clo)
  GNa = 23
  GNaB = 0.000597
  IbarNaK = 1 * 1.8
  KmNaip = 11
  KmKo = 1.5
  Q10NaK = 1.63
  Q10KmNai = 1.39
  pNaK = 0.01833
  gkp = 2 * 0.001
  GClCa = 0.5 * 0.109625
  GClB = 1 * 0.009
  KdClCa = 0.1
  pNa = 0.5 * 1.5e-08
  pCa = 0.5 * 0.00054
  pK = 0.5 * 2.7e-07
  Q10CaL = 1.8
  IbarNCX = 1 * 4.5
  KmCai = 0.00359
  KmCao = 1.3
  KmNai = 12.29
  KmNao = 87.5
  ksat = 0.32
  nu = 0.27
  Kdact = 0.00015
  Q10NCX = 1.57
  IbarSLCaP = 0.0673
  KmPCa = 0.0005
  GCaB = 0.0005513
  Q10SLCaP = 2.35
  Q10SRCaP = 2.6
  Vmax_SRCaP = 0.0053114
  Kmf = 0.000246
  Kmr = 1.7
  hillSRCaP = 1.787
  ks = 25
  koCa = 10
  kom = 0.06
  kiCa = 0.5
  kim = 0.005
  ec50SR = 0.45
  Bmax_Naj = 7.561
  Bmax_Nasl = 1.65
  koff_na = 0.001
  kon_na = 0.0001
  Bmax_TnClow = 0.07
  koff_tncl = 0.0196
  kon_tncl = 32.7
  Bmax_TnChigh = 0.14
  koff_tnchca = 3.2e-05
  kon_tnchca = 2.37
  koff_tnchmg = 0.00333
  kon_tnchmg = 0.003
  Bmax_CaM = 0.024
  koff_cam = 0.238
  kon_cam = 34
  Bmax_myosin = 0.14
  koff_myoca = 0.00046
  kon_myoca = 13.8
  koff_myomg = 5.7e-05
  kon_myomg = 0.0157
  Bmax_SR = 19 * 0.0009
  koff_sr = 0.06
  kon_sr = 100
  Bmax_SLlowsl = 0.0374 * Vmyo / Vsl
  Bmax_SLlowj = 0.0046 * Vmyo / Vjunc * 0.1
  koff_sll = 1.3
  kon_sll = 100
  Bmax_SLhighsl = 0.0134 * Vmyo / Vsl
  Bmax_SLhighj = 0.00165 * Vmyo / Vjunc * 0.1
  koff_slh = 0.03
  kon_slh = 100
  Bmax_Csqn = 0.14 * Vmyo / Vsr
  koff_csqn = 65
  kon_csqn = 100
Component I_Na
  values: m = 0.00379309, h = 0.626222, j = 0.624554
  mss = 1 / (1 + exp((-(56.86 + V_m)) / 9.03))^2
  taum = 0.1292 * exp(-((V_m + 45.79) / 15.54)^2) + 0.06487 * exp(-((V_m - 4.823) / 51.12)^2)
  ah = {0 if V_m >= -40; otherwise 0.057 * exp((-(V_m + 80)) / 6.8)}
  bh = {0.77 / (0.13 * (1 + exp((-(V_m + 10.66)) / 11.1))) if V_m >= -40; otherwise 2.7 * exp(0.079 * V_m) + 310000 * exp(0.3485 * V_m)}
  tauh = 1 / (ah + bh)
  hss = 1 / (1 + exp((V_m + 71.55) / 7.43))^2
  aj = {0 if V_m >= -40; otherwise ((-25428) * exp(0.2444 * V_m) - 6.948e-06 * exp((-0.04391) * V_m)) * (V_m + 37.78) / (1 + exp(0.311 * (V_m + 79.23)))}
  bj = {0.6 * exp(0.057 * V_m) / (1 + exp((-0.1) * (V_m + 32))) if V_m >= -40; otherwise 0.02424 * exp((-0.01052) * V_m) / (1 + exp((-0.1378) * (V_m + 40.14)))}
  tauj = 1 / (aj + bj)
  jss = 1 / (1 + exp((V_m + 71.55) / 7.43))^2
  d(m)/dtime = (mss - m) / taum
  d(h)/dtime = (hss - h) / tauh
  d(j)/dtime = (jss - j) / tauj
  I_Na_junc = Fjunc * GNa * m^3 * h * j * (V_m - ena_junc)
  I_Na_sl = Fsl * GNa * m^3 * h * j * (V_m - ena_sl)
  I_Na = I_Na_junc + I_Na_sl
Component I_NaBK
  I_nabk_junc = Fjunc * GNaB * (V_m - ena_junc)
  I_nabk_sl = Fsl * GNaB * (V_m - ena_sl)
  I_nabk = I_nabk_junc + I_nabk_sl
Component I_NaK
  sigma = (exp(Nao / 67.3) - 1) / 7
  fnak = 1 / (1 + 0.1245 * exp((-0.1) * V_m * FoRT) + 0.0365 * sigma * exp((-V_m) * FoRT))
  I_nak_junc = Fjunc * IbarNaK * fnak * Ko / (1 + (KmNaip / Na_j)^4) / (Ko + KmKo)
  I_nak_sl = Fsl * IbarNaK * fnak * Ko / (1 + (KmNaip / Na_sl)^4) / (Ko + KmKo)
  I_nak = I_nak_junc + I_nak_sl
Component I_Kr
  values: x_kr = 0.0210023
  gkr = 0.035 * sqrt(Ko / 5.4)
  xrss = 1 / (1 + exp((-(V_m + 10)) / 5))
  tauxr = 550 / (1 + exp((-22 - V_m) / 9)) * 6 / (1 + exp((V_m - (-11)) / 9)) + 230 / (1 + exp((V_m - (-40)) / 20))
  d(x_kr)/dtime = (xrss - x_kr) / tauxr
  rkr = 1 / (1 + exp((V_m + 74) / 24))
  I_kr = gkr * x_kr * rkr * (V_m - ek)
Component I_Kp
  kp_kp = 1 / (1 + exp(7.488 - V_m / 5.98))
  I_kp_junc = Fjunc * gkp * kp_kp * (V_m - ek)
  I_kp_sl = Fsl * gkp * kp_kp * (V_m - ek)
  I_kp = I_kp_junc + I_kp_sl
Component I_Ks
  values: x_ks = 0.00428017
  eks = 1 / FoRT * ln((Ko + pNaK * Nao) / (K_i + pNaK * Na_i))
  gks_junc = 0.0035
  gks_sl = 0.0035
  xsss = 1 / (1 + exp((-(V_m + 3.8)) / 14.25))
  tauxs = 990.1 / (1 + exp((-(V_m + 2.436)) / 14.12))
  d(x_ks)/dtime = (xsss - x_ks) / tauxs
  I_ks_junc = Fjunc * gks_junc * x_ks^2 * (V_m - eks)
  I_ks_sl = Fsl * gks_sl * x_ks^2 * (V_m - eks)
  I_ks = I_ks_junc + I_ks_sl
Component I_to
  values: x_to_s = 0.000440446, y_to_s = 0.785116, x_to_f = 0.000440438, y_to_f = 0.999996
  GtoSlow = {1 * 0.13 * 0.12 if epi = 1; otherwise 0.13 * 0.3 * 0.964}
  GtoFast = {1 * 0.13 * 0.88 if epi = 1; otherwise 0.13 * 0.3 * 0.036}
  xtoss = 1 / (1 + exp((-(V_m - 19)) / 13))
  ytoss = 1 / (1 + exp((V_m + 19.5) / 5))
  tauxtos = 9 / (1 + exp((V_m + 3) / 15)) + 0.5
  tauytos = 800 / (1 + exp((V_m + 60) / 10)) + 30
  d(x_to_s)/dtime = (xtoss - x_to_s) / tauxtos
  d(y_to_s)/dtime = (ytoss - y_to_s) / tauytos
  I_tos = GtoSlow * x_to_s * y_to_s * (V_m - ek)
  tauxtof = 8.5 * exp(-((V_m + 45) / 50)^2) + 0.5
  tauytof = 85 * exp((-(V_m + 40)^2) / 220) + 7
  d(x_to_f)/dtime = (xtoss - x_to_f) / tauxtof
  d(y_to_f)/dtime = (ytoss - y_to_f) / tauytof
  I_tof = GtoFast * x_to_f * y_to_f * (V_m - ek)
  I_to = I_tos + I_tof
Component I_Ki
  aki = 1.02 / (1 + exp(0.2385 * (V_m - ek - 59.215)))
  bki = (0.49124 * exp(0.08032 * (V_m + 5.476 - ek)) + exp(0.06175 * (V_m - ek - 594.31))) / (1 + exp((-0.5143) * (V_m - ek + 4.753)))
  kiss = aki / (aki + bki)
  I_ki = 1 * 0.35 * sqrt(Ko / 5.4) * kiss * (V_m - ek)
Component I_ClCa
  I_ClCa_junc = Fjunc * GClCa / (1 + KdClCa / Ca_j) * (V_m - ecl)
  I_ClCa_sl = Fsl * GClCa / (1 + KdClCa / Ca_sl) * (V_m - ecl)
  I_ClCa = I_ClCa_junc + I_ClCa_sl
  I_Clbk = GClB * (V_m - ecl)
Component I_Ca
  values: d = 2.92407e-06, f = 0.995136, f_Ca_Bj = 0.0246761, f_Ca_Bsl = 0.0152723
  fss = 1 / (1 + exp((V_m + 35) / 9)) + 0.6 / (1 + exp((50 - V_m) / 20))
  dss = 1 / (1 + exp((-(V_m + 5)) / 6))
  taud = 1 * dss * (1 - exp((-(V_m + 5)) / 6)) / (0.035 * (V_m + 5))
  tauf = 1 / (0.0197 * exp(-(0.0337 * (V_m + 14.5))^2) + 0.02)
  d(d)/dtime = (dss - d) / taud
  d(f)/dtime = (fss - f) / tauf
  d(f_Ca_Bj)/dtime = 1.7 * Ca_j / 1 * (1 - f_Ca_Bj) - 0.0119 * f_Ca_Bj
  d(f_Ca_Bsl)/dtime = 1.7 * Ca_sl / 1 * (1 - f_Ca_Bsl) - 0.0119 * f_Ca_Bsl
  fcaCaMSL = 0
  fcaCaj = 0
  ibarca_j = pCa * 4 * V_m * Frdy * FoRT * (0.341 * Ca_j * exp(2 * V_m * FoRT) - 0.341 * Cao) / (exp(2 * V_m * FoRT) - 1)
  ibarca_sl = pCa * 4 * V_m * Frdy * FoRT * (0.341 * Ca_sl * exp(2 * V_m * FoRT) - 0.341 * Cao) / (exp(2 * V_m * FoRT) - 1)
  ibark = pK * V_m * Frdy * FoRT * (0.75 * K_i * exp(V_m * FoRT) - 0.75 * Ko) / (exp(V_m * FoRT) - 1)
  ibarna_j = pNa * V_m * Frdy * FoRT * (0.75 * Na_j * exp(V_m * FoRT) - 0.75 * Nao) / (exp(V_m * FoRT) - 1)
  ibarna_sl = pNa * V_m * Frdy * FoRT * (0.75 * Na_sl * exp(V_m * FoRT) - 0.75 * Nao) / (exp(V_m * FoRT) - 1)
  I_Ca_junc = Fjunc_CaL * ibarca_j * d * f * (1 - f_Ca_Bj + fcaCaj) * Q10CaL^Qpow * 0.45 * 1
  I_Ca_sl = Fsl_CaL * ibarca_sl * d * f * (1 - f_Ca_Bsl + fcaCaMSL) * Q10CaL^Qpow * 0.45 * 1
  I_Ca = I_Ca_junc + I_Ca_sl
  I_CaK = ibark * d * f * (Fjunc_CaL * (fcaCaj + 1 - f_Ca_Bj) + Fsl_CaL * (fcaCaMSL + 1 - f_Ca_Bsl)) * Q10CaL^Qpow * 0.45 * 1
  I_CaNa_junc = Fjunc_CaL * ibarna_j * d * f * (1 - f_Ca_Bj + fcaCaj) * Q10CaL^Qpow * 0.45 * 1
  I_CaNa_sl = Fsl_CaL * ibarna_sl * d * f * (1 - f_Ca_Bsl + fcaCaMSL) * Q10CaL^Qpow * 0.45 * 1
  I_CaNa = I_CaNa_junc + I_CaNa_sl
  I_Catot = I_Ca + I_CaK + I_CaNa
Component I_NCX
  Ka_junc = 1 / (1 + (Kdact / Ca_j)^2)
  Ka_sl = 1 / (1 + (Kdact / Ca_sl)^2)
  s1_junc = exp(nu * V_m * FoRT) * Na_j^3 * Cao
  s1_sl = exp(nu * V_m * FoRT) * Na_sl^3 * Cao
  s2_junc = exp((nu - 1) * V_m * FoRT) * Nao^3 * Ca_j
  s3_junc = KmCai * Nao^3 * (1 + (Na_j / KmNai)^3) + KmNao^3 * Ca_j * (1 + Ca_j / KmCai) + KmCao * Na_j^3 + Na_j^3 * Cao + Nao^3 * Ca_j
  s2_sl = exp((nu - 1) * V_m * FoRT) * Nao^3 * Ca_sl
  s3_sl = KmCai * Nao^3 * (1 + (Na_sl / KmNai)^3) + KmNao^3 * Ca_sl * (1 + Ca_sl / KmCai) + KmCao * Na_sl^3 + Na_sl^3 * Cao + Nao^3 * Ca_sl
  I_ncx_junc = Fjunc * IbarNCX * Q10NCX^Qpow * Ka_junc * (s1_junc - s2_junc) / s3_junc / (1 + ksat * exp((nu - 1) * V_m * FoRT))
  I_ncx_sl = Fsl * IbarNCX * Q10NCX^Qpow * Ka_sl * (s1_sl - s2_sl) / s3_sl / (1 + ksat * exp((nu - 1) * V_m * FoRT))
  I_ncx = I_ncx_junc + I_ncx_sl
Component I_PCa
  I_pca_junc = Fjunc * Q10SLCaP^Qpow * IbarSLCaP * Ca_j^1.6 / (KmPCa^1.6 + Ca_j^1.6)
  I_pca_sl = Fsl * Q10SLCaP^Qpow * IbarSLCaP * Ca_sl^1.6 / (KmPCa^1.6 + Ca_sl^1.6)
  I_pca = I_pca_junc + I_pca_sl
Component I_CaBK
  I_cabk_junc = Fjunc * GCaB * (V_m - eca_junc)
  I_cabk_sl = Fsl * GCaB * (V_m - eca_sl)
  I_cabk = I_cabk_junc + I_cabk_sl
Component SR_Fluxes
  values: Ry_Rr = 0.890806 mM, Ry_Ro = 7.40481e-07 mM, Ry_Ri = 9.07666e-08 mM
  MaxSR = 15
  MinSR = 1
  kCaSR = MaxSR - (MaxSR - MinSR) / (1 + (ec50SR / Ca_sr)^2.5)
  koSRCa = koCa / kCaSR
  kiSRCa = kiCa * kCaSR
  RI = 1 - Ry_Rr - Ry_Ro - Ry_Ri
  d(Ry_Rr)/dtime = kim * RI - kiSRCa * Ca_j * Ry_Rr - (koSRCa * Ca_j^2 * Ry_Rr - kom * Ry_Ro)
  d(Ry_Ro)/dtime = koSRCa * Ca_j^2 * Ry_Rr - kom * Ry_Ro - (kiSRCa * Ca_j * Ry_Ro - kim * Ry_Ri)
  d(Ry_Ri)/dtime = kiSRCa * Ca_j * Ry_Ro - kim * Ry_Ri - (kom * Ry_Ri - koSRCa * Ca_j^2 * RI)
  J_SRCarel = ks * Ry_Ro / 1 * (Ca_sr - Ca_j)
  J_serca = Q10SRCaP^Qpow * Vmax_SRCaP * ((Ca_i / Kmf)^hillSRCaP - (Ca_sr / Kmr)^hillSRCaP) / (1 + (Ca_i / Kmf)^hillSRCaP + (Ca_sr / Kmr)^hillSRCaP)
  J_SRleak = 5.348e-06 * (Ca_sr - Ca_j)
Component Na_Buffers
  values: Na_Bj = 3.45438 mM, Na_Bsl = 0.753741 mM
  d(Na_Bj)/dtime = dNa_Bj_dt
  dNa_Bj_dt = kon_na * Na_j * (Bmax_Naj - Na_Bj) - koff_na * Na_Bj
  d(Na_Bsl)/dtime = dNa_Bsl_dt
  dNa_Bsl_dt = kon_na * Na_sl * (Bmax_Nasl - Na_Bsl) - koff_na * Na_Bsl
Component Cytosolic_Ca_Buffers
  values: Tn_CL = 0.00893455 mM, Tn_CHc = 0.117412 mM, Tn_CHm = 0.010616 mM, CaM = 0.000295573 mM, Myo_c = 0.00192322 mM, Myo_m = 0.13756 mM, SRB = 0.0021736 mM
  d(Tn_CL)/dtime = kon_tncl * Ca_i * (Bmax_TnClow - Tn_CL) - koff_tncl * Tn_CL
  d(Tn_CHc)/dtime = kon_tnchca * Ca_i * (Bmax_TnChigh - Tn_CHc - Tn_CHm) - koff_tnchca * Tn_CHc
  d(Tn_CHm)/dtime = kon_tnchmg * Mgi * (Bmax_TnChigh - Tn_CHc - Tn_CHm) - koff_tnchmg * Tn_CHm
  d(CaM)/dtime = kon_cam * Ca_i * (Bmax_CaM - CaM) - koff_cam * CaM
  d(Myo_c)/dtime = kon_myoca * Ca_i * (Bmax_myosin - Myo_c - Myo_m) - koff_myoca * Myo_c
  d(Myo_m)/dtime = kon_myomg * Mgi * (Bmax_myosin - Myo_c - Myo_m) - koff_myomg * Myo_m
  d(SRB)/dtime = kon_sr * Ca_i * (Bmax_SR - SRB) - koff_sr * SRB
  J_CaB_cytosol = kon_tncl * Ca_i * (Bmax_TnClow - Tn_CL) - koff_tncl * Tn_CL + kon_tnchca * Ca_i * (Bmax_TnChigh - Tn_CHc - Tn_CHm) - koff_tnchca * Tn_CHc + kon_tnchmg * Mgi * (Bmax_TnChigh - Tn_CHc - Tn_CHm) - koff_tnchmg * Tn_CHm + kon_cam * Ca_i * (Bmax_CaM - CaM) - koff_cam * CaM + kon_myoca * Ca_i * (Bmax_myosin - Myo_c - Myo_m) - koff_myoca * Myo_c + kon_myomg * Mgi * (Bmax_myosin - Myo_c - Myo_m) - koff_myomg * Myo_m + kon_sr * Ca_i * (Bmax_SR - SRB) - koff_sr * SRB
Component Junctional_and_SL_Ca_Buffers
  values: SLL_j = 0.00740525 mM, SLL_sl = 0.00990339 mM, SLH_j = 0.073589 mM, SLH_sl = 0.114584 mM
  d(SLL_j)/dtime = kon_sll * Ca_j * (Bmax_SLlowj - SLL_j) - koff_sll * SLL_j
  d(SLL_sl)/dtime = kon_sll * Ca_sl * (Bmax_SLlowsl - SLL_sl) - koff_sll * SLL_sl
  d(SLH_j)/dtime = kon_slh * Ca_j * (Bmax_SLhighj - SLH_j) - koff_slh * SLH_j
  d(SLH_sl)/dtime = kon_slh * Ca_sl * (Bmax_SLhighsl - SLH_sl) - koff_slh * SLH_sl
  J_CaB_junction = kon_sll * Ca_j * (Bmax_SLlowj - SLL_j) - koff_sll * SLL_j + kon_slh * Ca_j * (Bmax_SLhighj - SLH_j) - koff_slh * SLH_j
  J_CaB_sl = kon_sll * Ca_sl * (Bmax_SLlowsl - SLL_sl) - koff_sll * SLL_sl + kon_slh * Ca_sl * (Bmax_SLhighsl - SLH_sl) - koff_slh * SLH_sl
Component SR_Ca_Concentrations
  values: Csqn_b = 1.19723 mM, Ca_sr = 0.55476 mM
  d(Csqn_b)/dtime = kon_csqn * Ca_sr * (Bmax_Csqn - Csqn_b) - koff_csqn * Csqn_b
  d(Ca_sr)/dtime = J_serca - (J_SRleak * Vmyo / Vsr + J_SRCarel) - (kon_csqn * Ca_sr * (Bmax_Csqn - Csqn_b) - koff_csqn * Csqn_b)
Component Na_Concentrations
  values: Na_j = 8.40537 mM, Na_sl = 8.40492 mM, Na_i = 8.40513 mM
  I_Na_tot_junc = I_Na_junc + I_nabk_junc + 3 * I_ncx_junc + 3 * I_nak_junc + I_CaNa_junc
  I_Na_tot_sl = I_Na_sl + I_nabk_sl + 3 * I_ncx_sl + 3 * I_nak_sl + I_CaNa_sl
  I_Na_tot_sl2 = 3 * I_ncx_sl + 3 * I_nak_sl + I_CaNa_sl
  I_Na_tot_junc2 = 3 * I_ncx_junc + 3 * I_nak_junc + I_CaNa_junc
  d(Na_j)/dtime = (-I_Na_tot_junc) * Cmem / (Vjunc * Frdy) + J_na_juncsl / Vjunc * (Na_sl - Na_j) - dNa_Bj_dt
  d(Na_sl)/dtime = (-I_Na_tot_sl) * Cmem / (Vsl * Frdy) + J_na_juncsl / Vsl * (Na_j - Na_sl) + J_na_slmyo / Vsl * (Na_i - Na_sl) - dNa_Bsl_dt
  d(Na_i)/dtime = J_na_slmyo / Vmyo * (Na_sl - Na_i)
Component K_Concentration
  values: K_i = 120 mM
  I_K_tot = I_to + I_kr + I_ks + I_ki - 2 * I_nak + I_CaK + I_kp
  d(K_i)/dtime = 0
Component Ca_Concentrations
  values: Ca_j = 0.000175882 mM, Ca_sl = 0.00010678 mM, Ca_i = 8.7251e-05 mM
  I_Ca_tot_junc = I_Ca_junc + I_cabk_junc + I_pca_junc - 2 * I_ncx_junc
  I_Ca_tot_sl = I_Ca_sl + I_cabk_sl + I_pca_sl - 2 * I_ncx_sl
  d(Ca_j)/dtime = (-I_Ca_tot_junc) * Cmem / (Vjunc * 2 * Frdy) + J_ca_juncsl / Vjunc * (Ca_sl - Ca_j) - J_CaB_junction + J_SRCarel * Vsr / Vjunc + J_SRleak * Vmyo / Vjunc
  d(Ca_sl)/dtime = (-I_Ca_tot_sl) * Cmem / (Vsl * 2 * Frdy) + J_ca_juncsl / Vsl * (Ca_j - Ca_sl) + J_ca_slmyo / Vsl * (Ca_i - Ca_sl) - J_CaB_sl
  d(Ca_i)/dtime = (-J_serca) * Vsr / Vmyo - J_CaB_cytosol + J_ca_slmyo / Vmyo * (Ca_sl - Ca_i)
Component membrane_potential
  values: V_m = -81.4552 mV, stim_start = 10 msec, stim_period = 1000 msec, stim_duration = 5 msec, stim_amplitude = 9.5 uA per uF
  i_Stim = {-stim_amplitude if time - floor(time / stim_period) * stim_period >= stim_start and time - floor(time / stim_period) * stim_period <= stim_start + stim_duration; otherwise 0}
  I_Na_tot = I_Na_tot_junc + I_Na_tot_sl
  I_Cl_tot = I_ClCa + I_Clbk
  I_Ca_tot = I_Ca_tot_junc + I_Ca_tot_sl
  I_tot = I_Na_tot + I_Cl_tot + I_Ca_tot + I_K_tot
  d(V_m)/dtime = -(I_tot + i_Stim)